Organism: Escherichia coli K-12
EC: 3.2.1.-

## Function
Involved in catalytic activity. Hydrolyzes the alpha-1,6-glucosidic linkages in glycogen which has first been partially depolymerized by phosphorylase. Shows only very little activity with native glycogen.

## Reactions catalysed
Glycogen <=> α,α-trehalose

Enzyme or complex: glycogen debranching enzyme (Glycogen debranching enzyme, glgX, UniProt P15067)